EC 3.4.21.1: chymotrypsin (BRENDA) (part 5 of 11)
Reaction: Preferential cleavage: Tyr-/-, Trp-/-, Phe-/-, Leu-/-

Inhibitors (-) (continued):
- N-(tert-butoxycarbonyl)-L-phenylalanyl-N5-[(1R)-1-(dihydroxyboranyl)-3-methylbutyl]-N1-(naphthalen-2-ylmethyl)-L-glutamamide (irreversible inhibitor); Homo sapiens [Nakamura 2009]
- N-(tert-butoxycarbonyl)-L-valyl-N-(1-[bis[4-(sulfanylmethyl)phenoxy]phosphoryl]-2-phenylethyl)-L-prolinamide (tripeptide containing leucine-related phosphonates, which is a relatively weak chymotrypsin inhibitor); Bos taurus [Pietrusewicz 2009]
- N-(tert-butoxycarbonyl)-L-valyl-N-[1-(diphenoxyphosphoryl)-2-phenylethyl]-L-prolinamide (tripeptide containing leucine-related phosphonates, which is a relatively weak chymotrypsin inhibitor); Bos taurus [Pietrusewicz 2009]
- N-(tert-butoxycarbonyl)-L-valyl-N-[1-[bis(3,4,5-trimethylphenoxy)phosphoryl]-3-methylbutyl]-L-prolinamide (tripeptide containing leucine-related phosphonates, which is a relatively weak chymotrypsin inhibitor); Bos taurus [Pietrusewicz 2009]
- N-(tert-butoxycarbonyl)-L-valyl-N-[1-[bis(4-methoxyphenoxy)phosphoryl]-3-methylbutyl]-L-prolinamide (tripeptide containing leucine-related phosphonates, which is a relatively weak chymotrypsin inhibitor); Bos taurus [Pietrusewicz 2009]
- N-(tert-butoxycarbonyl)-L-valyl-N-[1-[bis(4-tert-butylphenoxy)phosphoryl]-3-methylbutyl]-L-prolinamide (tripeptide containing leucine-related phosphonates, which is a relatively weak chymotrypsin inhibitor); Bos taurus [Pietrusewicz 2009]
- N-(tert-butoxycarbonyl)glycyl-N1-benzyl-N5-[(1R)-1-(dihydroxyboranyl)-3-methylbutyl]-L-glutamamide (irreversible inhibitor, significant inhibition of 20S proteasome chymotrypsin-like (beta5) activity, inhibitory potency is similar to that of Belactosin C); Homo sapiens [Nakamura 2009]
- N-(tert-butoxycarbonyl)glycyl-N5-[(1R)-1-(dihydroxyboranyl)-3-methylbutyl]-N1-(naphthalen-2-ylmethyl)-L-glutamamide (irreversible inhibitor, possesses the greatest inhibition of the chymotrypsin-like activity, inhibitory potency is similar to that of Belactosin C. Increases the G2/M cell distribution in a similar manner to that of PS-341, and induces apoptosis at more than 0.001 mM concentration of compound in HeLa cells); Homo sapiens [Nakamura 2009]
- N-(tert-butoxycarbonyl)glycyl-N6-[(1R)-1-(dihydroxyboranyl)-3-methylbutyl]-N-(naphthalen-2-ylmethyl)-6-oxo-L-lysinamide (irreversible inhibitor); Homo sapiens [Nakamura 2009]
- N-acetyl-L-Phe-Ala-Thr-Pal aldehyde; Bos taurus [Wysocka 2008]
- N-acetyl-L-Phe-Ala-Thr-Phe aldehyde; Bos taurus [Wysocka 2008]
- N-acetyl-L-Phe-Ala-Thr-Phe-(p-NO2) aldehyde; Bos taurus [Wysocka 2008]
- N-acetyl-L-Phe-Ala-Thr-Tyr aldehyde; Bos taurus [Wysocka 2008]
- N-alpha-tosyl-L-Phe chloromethyl ketone (TPCK); Bos taurus, Diatraea saccharalis, Periplaneta americana, Spodoptera frugiperda, Tenebrio molitor [Lopes 2009a]
- N-benzoyl-L-tyrosine ethyl ester; Homo sapiens [Linington 2008]
- N-carbobenzoxy-Gly-Gly-Phe-chloromethyl ketone (Z-GGF-CK); Bos taurus, Diatraea saccharalis, Periplaneta americana, Spodoptera frugiperda, Tenebrio molitor [Lopes 2009a]
- N-p-tosyl-L-phenylalanine-chloromethyl ketone (complete inhibition at 5 mM); Rattus norvegicus [Miao 2008]
- N-succinyl-L-phenylalanine; Bos taurus [You 2006]
- N-toluenesulfonyl-L-phenylalanine chloromethyl-ketone (at 25°C, pH 8.0, in 50 mM Tris-HCl buffer and 10 mM CaCl2, partially inhibits (53% residual activity)); Bos taurus [Castillo-Yanez 2009]
- N-toluenesulfonyl-L-phenylalanine chloromethylketone (at 25°C, pH 8.0, in 50 mM Tris-HCl buffer and 10 mM CaCl2, partially inhibits chymotrypsin I (56% residual activity) and chymotrypsin II (60% residual activity)); Sardinops caeruleus [Castillo-Yanez 2009]
- N-toluenesulfonyl-L-phenylalanine-chloromethyl ketone (56% residual activity at 1 mg/ml); Sardinops sagax [Castillo-Yanez 2006]
- N-tosyl-L-Phe-Ala-Thr-Phe-(p-NO2) aldehyde; Bos taurus [Wysocka 2008]
- N-tosyl-L-phenylalanine chloromethyl ketone (significant inhibition, especially to chymotrypsin B. At room temperature, at 0.05 mM concentration, 35.6% and 17.5% residual activity for chymotrypsin A and B, respectively); Carassius auratus [Yang 2009]
- N-tosyl-L-phenylalanine-chloromethyl ketone (chymotrypsin inhibitor TPCK); Canis lupus familiaris [Deppe 2010]
- N-tosyl-L-phenylalanyl chloromethyl ketone; Dosidicus gigas [Marquez-Rios 2016]
- N2-(tert-butoxycarbonyl)-N4-[(1R)-1-(dihydroxyboranyl)-3-methylbutyl]-N1-(naphthalen-2-ylmethyl)-L-aspartamide (irreversible inhibitor); Homo sapiens [Nakamura 2009]
- N2-(tert-butoxycarbonyl)-N5-[(1R)-1-(dihydroxyboranyl)-3-methylbutyl]-N1-(naphthalen-2-ylmethyl)-L-glutamamide (irreversible inhibitor); Homo sapiens [Nakamura 2009]
- N2-(tert-butoxycarbonyl)-N6-[(1R)-1-(dihydroxyboranyl)-3-methylbutyl]-N-(naphthalen-2-ylmethyl)-6-oxo-L-lysinamide (irreversible inhibitor); Homo sapiens [Nakamura 2009]
- NaCl (continuous decrease in activity with increasing NaCl concentration, showing 95, 91, 85, 74, 68, and 63% residual activity at 5, 10, 15, 20, 25, and 30% of NaCl, respectively); Pterygoplichthys disjunctivus [Villalba-Villalba 2013]
- p-nitrophenyl-p'-guanidino-benzoate (NPGB); Canis lupus familiaris [Deppe 2010]
- p-octyloxybenzyltributylammonium bromide (5 mM, approx. 90% inactivation after 24 h); Bos taurus [Spreti 2001]
- p-octyloxybenzyltrimethylammonium bromide (10 mM, complete inactivation); Bos taurus [Spreti 2001]
- p-tosyl-L-phenylalanine chloromethane; Gadus morhua [Asgeirsson 1991]
- P1 bovine chymotrypsin-bovine pancreatic trypsin inhibitor (P1 BPTI, P1-Xaa variants); Bos taurus [Czapinska 2004]
- pars intercerebralis major peptide (i.e. PMP-C, potent alpha-chymotrypsin inhibitor protein from the insect Locusta migratoria); Bos taurus [Roussel 2001]
- Pefabloc SC (effectively inhibits both chymotrypsin A and B. At room temperature, at 1 mM concentration, 1.2% and 1.1% residual activity for chymotrypsin A and B, respectively); Carassius auratus [Yang 2009]
- pepstatin (shows minimal inhibitory effect on both chymotrypsin A and B. At room temperature, at 0.03 mM concentration, 95.9% and 92.3% residual activity for chymotrypsin A and B, respectively); Carassius auratus [Yang 2009]
- phenyl methyl sulfonyl fluoride; Dosidicus gigas [Marquez-Rios 2016]
- phenylboronic acid; Bos taurus [Smoum 2003]
- phenylmethanesulfonyl fluoride (effectively inhibits both chymotrypsin A and B. At room temperature, at 1 mM concentration, 0.4% and 0.3% residual activity for chymotrypsin A and B, respectively); Carassius auratus [Yang 2009]
- phenylmethylsulfonyl fluoride (0.1 mM, 1.4% residual activity); Sepia officinalis [Balti 2012]
- phenylmethylsulfonyl fluoride (1 mM, 95% loss of activity); Panulirus interruptus [Bibo-Verdugo 2015]
- phenylmethylsulfonyl fluoride (5 mM, 0.7% residual activity); Pterygoplichthys disjunctivus [Villalba-Villalba 2013]
- phenylmethylsulfonyl fluoride (at 25°C, pH 8.0, in 50 mM Tris-HCl buffer and 10 mM CaCl2, fully inhibits chymotrypsin I and chymotrypsin II (1-2% residual activity)); Sardinops caeruleus [Castillo-Yanez 2009]
- phenylmethylsulfonyl fluoride (complete inhibition); Penaeus californiensis [Navarrete-del-Toro 2015]
- phenylmethylsulfonyl-fluoride (at 25°C, pH 8.0, in 50 mM Tris-HCl buffer and 10 mM CaCl2, fully inhibits (4% residual activity)); Bos taurus [Castillo-Yanez 2009]
- Phenylmethylsulfonylfluoride; Solenopsis invicta [Botos 2000]
- Phenylmethylsulfonylfluoride (1% residual activity at 1.4 mg/ml); Sardinops sagax [Castillo-Yanez 2006]
- Phenylmethylsulfonylfluoride (complete inhibition at 2 mM); Rattus norvegicus [Miao 2008]
- Phenylmethylsulfonylfluoride (the enzymatic activity is completely lost at 1 mM and room temperature); Bos taurus [Rezaei-Ghaleh 2008]
- photolytic 1-(2-nitrophenyl)ethanol residues (1-(2-nitrophenyl)ethanol coated protein can be reactivated by 15 min UV-A radiation); Bos taurus [Thompson 2006]
- PMSF; Manduca sexta [Peterson 1995]
- Proflavin; Bos taurus [Banerjee 2008a]
- Proflavin (substrate mimic inhibitor); Bos taurus [Banerjee 2008b]
- Propanol (reduces the residual activity to about 80 % when tested at concentrations of 10 and 30%. Activity is not affected using 50%); Panulirus interruptus [Bibo-Verdugo 2015]
- PS-341 (reversible inhibitor); Homo sapiens [Nakamura 2009]
- S-(3'-chlorophenyl)-6-(chloromethyl)-2-oxo-2H-1-benzopyran-3-carbothioate; Bos taurus [Pochet 2000]
- SDS (1%, activity is reduced 6fold); Thermotoga maritima [Hicks 1998]
- SERPINB3 (partial inhibition); Rattus norvegicus [Miao 2008]
- SERPINB4 (partial inhibition); Rattus norvegicus [Miao 2008]
- Soybean trypsin inhibitor; Camelus bactrianus, Bos taurus, Camelus dromedarius [Al-Ajlan 1997, Al-Ajlan 2000]
- Soybean trypsin inhibitor (0.0015 mM, 2.1% residual activity); Sepia officinalis [Balti 2012]
- Soybean trypsin inhibitor (6% residual activity at 0.5 mg/ml); Sardinops sagax [Castillo-Yanez 2006]
- Soybean trypsin inhibitor (at 25°C, pH 8.0, in 50 mM Tris-HCl buffer and 10 mM CaCl2, fully inhibits (17% residual activity)); Bos taurus [Castillo-Yanez 2009]
- Soybean trypsin inhibitor (at 25°C, pH 8.0, in 50 mM Tris-HCl buffer and 10 mM CaCl2, fully inhibits chymotrypsin I and chymotrypsin II (no residual activity)); Sardinops caeruleus [Castillo-Yanez 2009]
- Soybean trypsin inhibitor (complete inhibition at 0.1 mg/ml); Rattus norvegicus [Miao 2008]
- STI (soybean trypsin inhibitor, inhibition of Chtr1 in 0.1 M Tris-HCl, pH 7.8. With 0.5 M NaCl no inhibition detected); Struthio camelus [Zelazko 2008]
- Suc-Val-Pro-PheP(OPh)2 (most potent phosphonate chymotrypsin inhibitor); Bos taurus [Pietrusewicz 2009]
- symplocamide A (from the Marine Cyanobacterium Symploca sp.. A potent cancer cell cytotoxin, which also inhibits serine proteases with a 200fold greater inhibition of chymotrypsin over trypsin); Homo sapiens [Linington 2008]
- taraxast-20(39)-ene-3beta,16beta-diol (0.000096 mM, 50% inhibition, noncompetitive inhibition); Bos taurus [Rajic 2001]
- taraxast-20-ene-3beta,16beta-diol (0.00016 mM, 50% inhibition, competitive inhibition); Bos taurus [Rajic 2001]
- tert-butyl (2S)-2-([1-[bis(2-methylphenoxy)phosphoryl]-3-methylbutyl]carbamoyl)pyrrolidine-1-carboxylate; Bos taurus [Pietrusewicz 2009]
- tert-butyl (2S)-2-([1-[bis(3,4,5-trimethylphenoxy)phosphoryl]-3-methylbutyl]carbamoyl)pyrrolidine-1-carboxylate; Bos taurus [Pietrusewicz 2009]
- tert-butyl (2S)-2-([1-[bis(3,4-dimethylphenoxy)phosphoryl]-3-methylbutyl]carbamoyl)pyrrolidine-1-carboxylate; Bos taurus [Pietrusewicz 2009]
- tert-butyl (2S)-2-([1-[bis(4-methoxyphenoxy)phosphoryl]-3-methylbutyl]carbamoyl)pyrrolidine-1-carboxylate; Bos taurus [Pietrusewicz 2009]
- tert-butyl (2S)-2-([1-[bis(4-methylphenoxy)phosphoryl]-3-methylbutyl]carbamoyl)pyrrolidine-1-carboxylate; Bos taurus [Pietrusewicz 2009]
- tert-butyl (2S)-2-[(1-[bis[4-(sulfanylmethyl)phenoxy]phosphoryl]-2-phenylethyl)carbamoyl]pyrrolidine-1-carboxylate; Bos taurus [Pietrusewicz 2009]
- tert-butyl (2S)-2-[[1-(diphenoxyphosphoryl)-2-phenylethyl]carbamoyl]pyrrolidine-1-carboxylate; Bos taurus [Pietrusewicz 2009]
- tert-butyl [(2S)-1-(3,4-dihydroquinolin-1(2H)-yl)-1-oxo-3-phenylpropan-2-yl]carbamate (isoquinoline amino acid conjugate, exhibits lesser inhibitory activity compared to the enediyne-peptide conjugates, does not interact directly with the catalytic triad of chymotrypsin); Bos taurus [Dutta 2009]
- tert-butyl [(2S)-1-oxo-3-phenyl-1-(1,2,7,8-tetradehydro-5,6-dihydro-4-benzazecin-4(3H)-yl)propan-2-yl]carbamate (enediyne-amino acid conjugate); Bos taurus [Dutta 2009]
- tirucalla-7,24-dien-3beta-ol (0.000098 mM, 50% inhibition, noncompetitive inhibition); Bos taurus [Rajic 2001]
- TLCK (1 mM, 10% loss of activity); Panulirus interruptus [Bibo-Verdugo 2015]
- Toluene (10% DMSO decreases the activity to 85%. 30% DMSO reduces the activity to about 70%, and 50% DMSO reduces the activity to about 45%); Panulirus interruptus [Bibo-Verdugo 2015]
- tosyl-L-phenylalanine chloromethyl ketone (5 mM, 5.8% residual activity); Pterygoplichthys disjunctivus [Villalba-Villalba 2013]
- tosyl-L-phenylalanine chloromethyl ketone (TPCK. Inhibition of Chtr1 in 0.1 M Tris-HCl, pH 7.8. With 0.5 M NaCl no inhibition detected); Struthio camelus [Zelazko 2008]
- TPCK; Manduca sexta [Peterson 1995]
- TPCK (1 mM, 10% loss of activity); Panulirus interruptus [Bibo-Verdugo 2015]
- TPGVY (pentapeptide); Bos taurus [Singh 2005]
- trypsin inhibitor I-S (from soybean); Canis lupus familiaris [Deppe 2010]
- trypsin-inhibitor (from Glycine max cv. Small Glossy Black); Bos taurus [Ye 2009]
- turkey ovomucoid inhibitor; Gallus gallus [Ryan 1965b]
- urs-12-ene-3beta,16beta-diol (0.00012 mM, 50% inhibition, noncompetitive inhibition); Bos taurus [Rajic 2001]
- WCI2 (Psophocarpus tetragonolobus chymotrypsin inhibitor retards growth of Helicoverpa armigera and strongly inhibits commercially available bovine chymotrypsin); Bos taurus [Telang 2009]
- WCI5 (Psophocarpus tetragonolobus chymotrypsin inhibitor retards growth of Helicoverpa armigera and strongly inhibits commercially available bovine chymotrypsin); Bos taurus [Telang 2009]
- wheat subtilisin/chymotrypsin inhibitor (as the wild-type inhibitor, the recombinant inhibitor, while acting as a strong subtilisin inhibitor, is much less efficient against alpha-chymotrypsin. Mutant E49S of the wheat subtilisin/chymotrypsin inhibitor shows a limited anti-chymotrypsin activity. Mutants E49P, Y50G and M48P/E49G are inactive against alpha-chymotrypsin); Bos taurus [Bruni 2009]
- winged bean chymotrypsin-trypsin inhibitor (inhibitor from Psophocarpus tetragonolobus, inhibits and binds trypsin and chymotrypsin in a 1:1 molar ratio. Complete inhibition of chymotrypsin with purified recombinant inhibitor at a 1:1 molar ratio, similarly to the inhibitor obtained from winged bean seeds); Bos taurus [Roy 2009]
- WSCI (proteinase inhibitor isolated from Triticum aestivum); Bos taurus, Sus scrofa [Poerio 2003]

Ki:
- 0.00000000035 mM for anti-trypsin-chymotrypsin A; Bos taurus [Chopin 2000]
- 0.0000000004 mM for anti-trypsin-chymotrypsin B; Bos taurus [Chopin 2000]
- 0.000000027 mM for IVNGEEAVPGSWPW; Bos taurus [Singh 2005]
- 0.00000099 mM for AVPGSWPW; Bos taurus [Singh 2005]
- 0.0000017 mM for Ac-Phe-Val-Thr-Tyr-CHO; Bos taurus [Lesner 2009]
- 0.00000188 mM for winged bean chymotrypsin-trypsin inhibitor (Dixon plot analysis, same for recombinant inhibitor and inhibitor obtained from winged bean seeds); Bos taurus [Roy 2009]
- 0.0000032 mM for Ac-Phe-Val-Thr-p-nitro-L-phenylalanine-CHO; Bos taurus [Lesner 2009]
- 0.0000072 mM for WSCI; Bos taurus [Poerio 2003]
- 0.0000075 mM for Aprotinin (25°C, pH 7.5); Camelus dromedarius [Al-Ajlan 2000]
- 0.0000094 mM for WSCI; Sus scrofa [Poerio 2003]
- 0.00001 mM for 2,2'-[[(1-[[(benzyloxy)carbonyl]amino]-2-phenylethyl)phosphoryl]bis(oxybenzene-4,1-diyl)]diacetic acid (in 100 mM HEPES buffer, 500 mM NaCl, pH 7.5, 9% dimethyl sulfoxide); Bos taurus [Pietrusewicz 2009]
- 0.00001 mM for Acacia plumosa trypsin inhibitor A (in phosphate buffer saline, pH 7.4, at 37°C for 30 min); Bos taurus [Lopes 2009b]
- 0.00001 mM for mixed monolayer protected gold cluster; Bos taurus [Fischer 2002]
- 0.0000102 mM for Acacia plumosa trypsin inhibitor B (in phosphate buffer saline, pH 7.4, at 37°C for 30 min); Bos taurus [Lopes 2009b]
- 0.0000109 mM for Acacia plumosa trypsin inhibitor C (in phosphate buffer saline, pH 7.4, at 37°C for 30 min); Bos taurus [Lopes 2009b]
- 0.000011 mM for Ac-Phe-Val-Thr-Phe-CHO; Bos taurus [Lesner 2009]
- 0.0000112 mM for N-tosyl-L-Phe-Ala-Thr-Phe-(p-NO2) aldehyde (in Tris-HCl buffer with 20 mM CaCl2, at pH 8.3); Bos taurus [Wysocka 2008]
- 0.000018 mM for Aprotinin (25°C, pH 7.5); Bos taurus [Al-Ajlan 2000]
- 0.00002 mM for bis(2,3-dimethylphenyl) (1-[[(benzyloxy)carbonyl]amino]-2-phenylethyl)phosphonate (in 100 mM HEPES buffer, 500 mM NaCl, pH 7.5, 9% dimethyl sulfoxide); Bos taurus [Pietrusewicz 2009]
- 0.000025 mM for benzyloxycarbonyl-Ala-Pro-Phe-glyoxal (25°, pH 7.0); Bos taurus [Djurdjevic-Pahl 2002]
- 0.000034 mM for TPGVY; Bos taurus [Singh 2005]
- 0.000045 mM for bis(4-methoxyphenyl) (1-[[(benzyloxy)carbonyl]amino]-2-phenylethyl)phosphonate (in 100 mM HEPES buffer, 500 mM NaCl, pH 7.5, 9% dimethyl sulfoxide); Bos taurus [Pietrusewicz 2009]
- 0.00005 mM for N-(tert-butoxycarbonyl)-L-valyl-N-(1-[bis[4-(sulfanylmethyl)phenoxy]phosphoryl]-2-phenylethyl)-L-prolinamide (in 100 mM HEPES buffer, 500 mM NaCl, pH 7.5, 9% dimethyl sulfoxide); Bos taurus [Pietrusewicz 2009]
- 0.000074 mM for Suc-Val-Pro-PheP(OPh)2 (in 100 mM HEPES buffer, 500 mM NaCl, pH 7.5, 9% dimethyl sulfoxide); Bos taurus [Pietrusewicz 2009]
- 0.00013 mM for Lima bean trypsin inhibitor (25°C, pH 7.5); Camelus dromedarius [Al-Ajlan 2000]
- 0.00014 mM for bis(3-chlorophenyl) (1-[[(benzyloxy)carbonyl]amino]-2-phenylethyl)phosphonate (in 100 mM HEPES buffer, 500 mM NaCl, pH 7.5, 9% dimethyl sulfoxide); Bos taurus [Pietrusewicz 2009]
- 0.000159 mM for N-acetyl-L-Phe-Ala-Thr-Phe-(p-NO2) aldehyde (in Tris-HCl buffer with 20 mM CaCl2, at pH 8.3); Bos taurus [Wysocka 2008]
- 0.00017 mM for Lima bean trypsin inhibitor (25°C, pH 7.5); Bos taurus [Al-Ajlan 2000]
- 0.000281 mM for N-acetyl-L-Phe-Ala-Thr-Tyr aldehyde (in Tris-HCl buffer with 20 mM CaCl2, at pH 8.3); Bos taurus [Wysocka 2008]
- 0.000323 mM for N-acetyl-L-Phe-Ala-Thr-Phe aldehyde (in Tris-HCl buffer with 20 mM CaCl2, at pH 8.3); Bos taurus [Wysocka 2008]
- 0.00033 mM for N-(tert-butoxycarbonyl)-L-valyl-N-[1-[bis(3,4,5-trimethylphenoxy)phosphoryl]-3-methylbutyl]-L-prolinamide (in 100 mM HEPES buffer, 500 mM NaCl, pH 7.5, 9% dimethyl sulfoxide); Bos taurus [Pietrusewicz 2009]
- 0.00036 mM for N-(tert-butoxycarbonyl)-L-valyl-N-[1-(diphenoxyphosphoryl)-2-phenylethyl]-L-prolinamide (in 100 mM HEPES buffer, 500 mM NaCl, pH 7.5, 9% dimethyl sulfoxide); Bos taurus [Pietrusewicz 2009]
- 0.00047 mM for 2-(2-fluorophenyl)-4H-3,1-benzoxazin-4-one (pH 7.6, 30°C); Bos taurus [Marasini 2017]
- 0.0005 mM for tert-butyl (2S)-2-([1-[bis(2-methylphenoxy)phosphoryl]-3-methylbutyl]carbamoyl)pyrrolidine-1-carboxylate (in 100 mM HEPES buffer, 500 mM NaCl, pH 7.5, 9% dimethyl sulfoxide); Bos taurus [Pietrusewicz 2009]
- 0.00057 mM for Ac-Phe-Val-Thr-p-amino-L-phenylalanine-CHO; Bos taurus [Lesner 2009]
- 0.00057 mM for benzyloxycarbonyl-Ala-Pro-Phe-glyoxal (25°, pH 3.2); Bos taurus [Djurdjevic-Pahl 2002]
- 0.00065 mM for bis[4-(sulfanylmethyl)phenyl] (1-[[(benzyloxy)carbonyl]amino]-2-phenylethyl)phosphonate (in 100 mM HEPES buffer, 500 mM NaCl, pH 7.5, 9% dimethyl sulfoxide); Bos taurus [Pietrusewicz 2009]
- 0.00067 mM for Soybean trypsin inhibitor (25°C, pH 7.5); Camelus dromedarius [Al-Ajlan 2000]
- 0.00075 mM for N-(tert-butoxycarbonyl)-L-valyl-N-[1-[bis(4-tert-butylphenoxy)phosphoryl]-3-methylbutyl]-L-prolinamide (in 100 mM HEPES buffer, 500 mM NaCl, pH 7.5, 9% dimethyl sulfoxide); Bos taurus [Pietrusewicz 2009]
- 0.00085 mM for benzyloxycarbonyl-Pro-Phe-glyoxal (37°, pH 7.4); Bos taurus [Djurdjevic-Pahl 2002]
- 0.001 mM for Ac-Phe-Val-Thr-pyridyl-L-alanine-CHO; Bos taurus [Lesner 2009]
- 0.0013 mM for bis(4-tert-butylphenyl) (1-[[(benzyloxy)carbonyl]amino]-2-phenylethyl)phosphonate (in 100 mM HEPES buffer, 500 mM NaCl, pH 7.5, 9% dimethyl sulfoxide); Bos taurus [Pietrusewicz 2009]
- 0.0015 mM for bis(4-chlorophenyl) (1-[[(benzyloxy)carbonyl]amino]-2-phenylethyl)phosphonate (in 100 mM HEPES buffer, 500 mM NaCl, pH 7.5, 9% dimethyl sulfoxide); Bos taurus [Pietrusewicz 2009]
- 0.00179 mM for N-(tert-butoxycarbonyl)-L-valyl-N-[1-[bis(4-methoxyphenoxy)phosphoryl]-3-methylbutyl]-L-prolinamide (in 100 mM HEPES buffer, 500 mM NaCl, pH 7.5, 9% dimethyl sulfoxide); Bos taurus [Pietrusewicz 2009]
- 0.0019 mM for Soybean trypsin inhibitor (25°C, pH 7.5); Bos taurus [Al-Ajlan 2000]
- 0.0026 mM for chymostatin (pH 7.6, 30°C); Bos taurus [Marasini 2017]
- 0.0027 mM for 2,2'-[[(1-[[1-(tert-butoxycarbonyl)-L-prolyl]amino]-3-methylbutyl)phosphoryl]bis(oxybenzene-3,1-diyl)]diacetic acid (in 100 mM HEPES buffer, 500 mM NaCl, pH 7.5, 9% dimethyl sulfoxide); Bos taurus [Pietrusewicz 2009]
- 0.0028 mM for micropeptin HU909 (at 37°C, in 50 mM Tris-HCl buffer, 100 mM NaCl, 1 mM CaCl2 and 1 mM HCl); synthetic construct [Gesner-Apter 2009]
- 0.003 mM for tert-butyl [(2S)-1-oxo-3-phenyl-1-(1,2,7,8-tetradehydro-5,6-dihydro-4-benzazecin-4(3H)-yl)propan-2-yl]carbamate (in 80 mM Tris HCl buffer, pH 7.8 and 3 M CaCl2); Bos taurus [Dutta 2009]
- 0.0033 mM for bis[4-(propan-2-yl)phenyl] (1-[[(benzyloxy)carbonyl]amino]-2-phenylethyl)phosphonate (in 100 mM HEPES buffer, 500 mM NaCl, pH 7.5, 9% dimethyl sulfoxide); Bos taurus [Pietrusewicz 2009]
- 0.003432 mM for N-acetyl-L-Phe-Ala-Thr-Pal aldehyde (in Tris-HCl buffer with 20 mM CaCl2, at pH 8.3); Bos taurus [Wysocka 2008]
- 0.0046 mM for tert-butyl (2S)-2-([1-[bis(3,4,5-trimethylphenoxy)phosphoryl]-3-methylbutyl]carbamoyl)pyrrolidine-1-carboxylate (in 100 mM HEPES buffer, 500 mM NaCl, pH 7.5, 9% dimethyl sulfoxide); Bos taurus [Pietrusewicz 2009]
- 0.0047 mM for diphenyl (1-[[(benzyloxy)carbonyl]amino]-2-phenylethyl)phosphonate (in 100 mM HEPES buffer, 500 mM NaCl, pH 7.5, 9% dimethyl sulfoxide); Bos taurus [Pietrusewicz 2009]
- 0.0047 mM for GAW; Bos taurus [Singh 2005]
- 0.0052 mM for micropeptin 478-A (at 37°C, in 50 mM Tris-HCl buffer, 100 mM NaCl, 1 mM CaCl2 and 1 mM HCl); synthetic construct [Gesner-Apter 2009]
- 0.0054 mM for micropeptin HU895B (at 37°C, in 50 mM Tris-HCl buffer, 100 mM NaCl, 1 mM CaCl2 and 1 mM HCl); synthetic construct [Gesner-Apter 2009]
- 0.0062 mM for bis(3,4-dimethylphenyl) (1-[[(benzyloxy)carbonyl]amino]-2-phenylethyl)phosphonate (in 100 mM HEPES buffer, 500 mM NaCl, pH 7.5, 9% dimethyl sulfoxide); Bos taurus [Pietrusewicz 2009]
- 0.0087 mM for 2-phenyl-4H-3,1-benzoxazin-4-one (pH 7.6, 30°C); Bos taurus [Marasini 2017]
- 0.0091 mM for 2-(2-bromophenyl)-4H-3,1-benzoxazin-4-one (pH 7.6, 30°C); Bos taurus [Marasini 2017]
- 0.0091 mM for 2-(2-thienyl)-4H-3,1-benzoxazin-4-one (pH 7.6, 30°C); Bos taurus [Marasini 2017]
- 0.0098 mM for 2-(2-methylphenyl)-4H-3,1-benzoxazin-4-one (pH 7.6, 30°C); Bos taurus [Marasini 2017]
- 0.0104 mM for tert-butyl (2S)-2-[[1-(diphenoxyphosphoryl)-2-phenylethyl]carbamoyl]pyrrolidine-1-carboxylate (in 100 mM HEPES buffer, 500 mM NaCl, pH 7.5, 9% dimethyl sulfoxide); Bos taurus [Pietrusewicz 2009]
- 0.0108 mM for tert-butyl (2S)-2-([1-[bis(3,4-dimethylphenoxy)phosphoryl]-3-methylbutyl]carbamoyl)pyrrolidine-1-carboxylate (in 100 mM HEPES buffer, 500 mM NaCl, pH 7.5, 9% dimethyl sulfoxide); Bos taurus [Pietrusewicz 2009]
- 0.012 mM for N-(tert-butoxycarbonyl)-L-alanyl-N-[4-[2-(3-oxoprop-1-yn-1-yl)phenyl]but-3-yn-1-yl]-L-phenylalaninamide (in 80 mM Tris HCl buffer, pH 7.8 and 3 M CaCl2); Bos taurus [Dutta 2009]
- 0.0125 mM for 2-(2-methoxyphenyl)-4H-3,1-benzoxazin-4-one (pH 7.6, 30°C); Bos taurus [Marasini 2017]
- 0.0126 mM for 2-(4-methoxyphenyl)-4H-3,1-benzoxazin-4-one (pH 7.6, 30°C); Bos taurus [Marasini 2017]
- 0.014 mM for complex of vanadate and benzohydroxamic acid (in 20 mM sodium cacodylate (pH 7.4) and 75% saturated ammonium sulfate); Bos taurus [Moulin 2007]
- 0.015 mM for bis(3,4,5-trimethylphenyl) (1-[[(benzyloxy)carbonyl]amino]-2-phenylethyl)phosphonate (in 100 mM HEPES buffer, 500 mM NaCl, pH 7.5, 9% dimethyl sulfoxide); Bos taurus [Pietrusewicz 2009]
- 0.0161 mM for 2-(3-methylphenyl)-4H-3,1-benzoxazin-4-one (pH 7.6, 30°C); Bos taurus [Marasini 2017]
- 0.01619 mM for 2-(3-methylphenyl)-7-nitro-4H-3,1-benzoxazin-4-one (pH 7.6, 30°C); Bos taurus [Marasini 2017]
- 0.0164 mM for 2-(4-methylphenyl)-4H-3,1-benzoxazin-4-one (pH 7.6, 30°C); Bos taurus [Marasini 2017]
- 0.0178 mM for 2-(3-fluorophenyl)-4H-3,1-benzoxazin-4-one (pH 7.6, 30°C); Bos taurus [Marasini 2017]
- 0.0182 mM for micropeptin HU989 (at 37°C, in 50 mM Tris-HCl buffer, 100 mM NaCl, 1 mM CaCl2 and 1 mM HCl); synthetic construct [Gesner-Apter 2009]
- 0.019 mM for benzyloxycarbonyl-Ala-Pro-Phe-glyoxal (at pH 7.23 and 25°C); Bos taurus [Spink 2007b]
- 0.0196 mM for micropeptin HU895A (at 37°C, in 50 mM Tris-HCl buffer, 100 mM NaCl, 1 mM CaCl2 and 1 mM HCl); synthetic construct [Gesner-Apter 2009]
- 0.02 mM for bis(2-methylphenyl) (1-[[(benzyloxy)carbonyl]amino]-2-phenylethyl)phosphonate (in 100 mM HEPES buffer, 500 mM NaCl, pH 7.5, 9% dimethyl sulfoxide); Bos taurus [Pietrusewicz 2009]
- 0.02 mM for tert-butyl (2S)-2-([1-[bis(4-methoxyphenoxy)phosphoryl]-3-methylbutyl]carbamoyl)pyrrolidine-1-carboxylate (in 100 mM HEPES buffer, 500 mM NaCl, pH 7.5, 9% dimethyl sulfoxide); Bos taurus [Pietrusewicz 2009]
- 0.02 mM for tert-butyl (2S)-2-([1-[bis(4-methylphenoxy)phosphoryl]-3-methylbutyl]carbamoyl)pyrrolidine-1-carboxylate (in 100 mM HEPES buffer, 500 mM NaCl, pH 7.5, 9% dimethyl sulfoxide); Bos taurus [Pietrusewicz 2009]
- 0.02229 mM for epiexcelsin; synthetic construct [Abbasi 2009]
- 0.0224 mM for 2-(2-nitrophenyl)-4H-3,1-benzoxazin-4-one (pH 7.6, 30°C); Bos taurus [Marasini 2017]
- 0.0226 mM for 2-(3-chlorophenyl)-4H-3,1-benzoxazin-4-one (pH 7.6, 30°C); Bos taurus [Marasini 2017]
- 0.024 mM for benzyloxycarbonyl-Ala-Pro-Phe-glyoxal (at pH 7.17 and 25°C); Bos taurus [Spink 2007b]
- 0.024 mM for micropeptin HU975 (at 37°C, in 50 mM Tris-HCl buffer, 100 mM NaCl, 1 mM CaCl2 and 1 mM HCl); synthetic construct [Gesner-Apter 2009]
- 0.026 mM for maniladiol 3-O-myristate; Bos taurus [Rajic 2001]
- 0.0277 mM for 2-(2,6-dimethoxyphenyl)-4H-3,1-benzoxazin-4-one (pH 7.6, 30°C); Bos taurus [Marasini 2017]
- 0.03 mM for 2-oxo-2-(1,2,7,8-tetradehydro-5,6-dihydro-4-benzazecin-4(3H)-yl)ethyl N-(tert-butoxycarbonyl)-L-phenylalaninate (in 80 mM Tris HCl buffer, pH 7.8 and 3 M CaCl2); Bos taurus [Dutta 2009]
- 0.03 mM for faradiol 3-O-myristate; Bos taurus [Rajic 2001]
- 0.0301 mM for 2-(2,6-difluorophenyl)-4H-3,1-benzoxazin-4-one (pH 7.6, 30°C); Bos taurus [Marasini 2017]
- 0.057 mM for lup-20(29)-ene-3beta,16beta-diol; Bos taurus [Rajic 2001]

References:
[Ryan 1965b] Ryan, C.A.; Clary, J.J.; Tomimatsu, Y. Chicken chymotrypsin and turkey trypsin. Part II: Physical and enzymatic properties (1965), Arch. Biochem. Biophys., 110, 175-183.
[Asgeirsson 1991] Asgeirsson, B.; Bjarnason, J.B. Structural and kinetic properties of chymotrypsin from atlantic cod (Gadus morhua). Comparison with bovine chymotrypsin (1991), Comp. Biochem. Physiol. B, 99B, 327-335.
[Al-Ajlan 1997] Al-Ajlan, A.; Bailey, G.S. Purification and partial characterization of camel anionic chymotrypsin (1997), Arch. Biochem. Biophys., 348, 363-368.
[Peterson 1995] Peterson, A.M.; Fernando, G.J.P.; Wells, M.A. Purification, characterization and cDNA sequence of an alkaline chymotrypsin from the midgut of Manduca sexta (1995), Insect Biochem. Mol. Biol., 25, 765-774.
[Djurdjevic-Pahl 2002] Djurdjevic-Pahl, A.; Hewage, C.; Malthouse, J.P. 13C-NMR study of the inhibition of delta-chymotrypsin by a tripeptide-glyoxal inhibitor (2002), Biochem. J., 362, 339-347.
[Poerio 2003] Poerio, E.; Di Gennaro, S.; Di Maro, A.; Farisei, F.; Ferranti, P.; Parente, A. Primary structure and reactive site of a novel wheat proteinase inhibitor of subtilisin and chymotrypsin (2003), Biol. Chem., 384, 295-304.
[Smoum 2003] Smoum, R.; Rubinstein, A.; Srebnik, M. A study of the effect on nucleophilic hydrolytic activity of pancreatic elastase, trypsin, chymotrypsin, and leucine aminopeptidase by boronic acids in the presence of arabinogalactan: a subsequent study on the hydrolytic activity of chymotrypsin by boronic acids in the presence of mono-, di-, and trisaccharides (2003), Bioorg. Chem., 31, 464-474.
[Pochet 2000] Pochet, L.; Doucet, C.; Dive, G.; Wouters, J.; Masereel, B.; Reboud-Ravaux, M.; Pirotte, B. Coumarinic derivatives as mechanism-based inhibitors of alpha-chymotrypsin and human leukocyte elastase (2000), Bioorg. Med. Chem., 8, 1489-1501.
[Spreti 2001] Spreti, N.; Di Profio, P.; Marte, L.; Bufali, S.; Brinchi, L.; Savelli, G. Activation and stabilization of alpha-chymotrypsin by cationic additives (2001), Eur. J. Biochem., 268, 6491-6497.
[Roussel 2001] Roussel, A.; Mathieu, M.; Dobbs, A.; Luu, B.; Cambillau, C.; Kellenberger, C. Complexation of two proteic insect inhibitors to the active site of chymotrypsin suggests decoupled roles for binding and selectivity (2001), J. Biol. Chem., 276, 38893-38898.
[Chopin 2000] Chopin, V.; Stefano, G.; Salzet, M. Biochemical evidence of specific trypsin-chymotrypsin inhibitors in the rhynchobdellid leech, Theromyzon tessulatum (2000), J. Enzyme Inhib., 15, 367-379.
[Botos 2000] Botos, I.; Meyer, E.; Nguyen, M.; Swanson, S.M.; Koomen, J.M.; Russell, D.H.; Meyer, E.F. The structure of an insect chymotrypsin (2000), J. Mol. Biol., 298, 895-901.
[Al-Ajlan 2000] Al-Ajlan, A.; Bailey, G.S. Purification and characterization of cationic chymotrypsin from the pancreas of the Arabian camel (Camelus dromedarius) (2000), Mol. Cell. Biochem., 203, 73-78.
[Rajic 2001] Rajic, A.; Akihisa, T.; Ukiya, M.; Yasukawa, K.; Sandeman, R.M.; Chandler, D.S.; Polya, G.M. Inhibition of trypsin and chymotrypsin by anti-inflammatory triterpenoids from Compositae flowers (2001), Planta Med., 67, 599-604.
[Fischer 2002] Fischer, N.O.; McIntosh, C.M.; Simard, J.M.; Rotello, V.M. Inhibition of chymotrypsin through surface binding using nanoparticle-based receptors (2002), Proc. Natl. Acad. Sci. USA, 99, 5018-5023.
[Singh 2005] Singh, N.; Jabeen, T.; Sharma, S.; Roy, I.; Gupta, M.N.; Bilgrami, S.; Somvanshi, R.K.; Dey, S.; Perbandt, M.; Betzel, C.; Srinivasan, A.; Singh, T.P. Detection of native peptides as potent inhibitors of enzymes. Crystal structure of the complex formed between treated bovine alpha-chymotrypsin and an autocatalytically produced fragment, IIe-Val-Asn-Gly-Glu-Glu-Ala-Val-Pro-Gly-Ser-Trp-Pro-Trp, at 2.2 angstroms resolution (2005), FEBS J., 272, 562-572.
[Czapinska 2004] Czapinska, H.; Helland, R.; Smalas, A.O.; Otlewski, J. Crystal structures of five bovine chymotrypsin complexes with P1 BPTI variants (2004), J. Mol. Biol., 344, 1005-1020.
[Thompson 2006] Thompson, S.; Fawcett, M.C.; Pulman, L.B.; Self, C.H. A simple procedure for the photoregulation of chymotrypsin activity (2006), Photochem. Photobiol. Sci., 5, 326-330.
[Moulin 2007] Moulin, A.; Bell, J.H.; Pratt, R.F.; Ringe, D. Inhibition of chymotrypsin by a complex of ortho-vanadate and benzohydroxamic acid: structure of the inert complex and its mechanistic interpretation (2007), Biochemistry, 46, 5982-5990.
[Rezaei-Ghaleh 2008] Rezaei-Ghaleh, N.; Ramshini, H.; Ebrahim-Habibi, A.; Moosavi-Movahedi, A.A.; Nemat-Gorgani, M. Thermal aggregation of alpha-chymotrypsin: role of hydrophobic and electrostatic interactions (2008), Biophys. Chem., 132, 23-32.
[You 2006] You, C.; Arvizo, R.R.; Rotello, V.M. Regulation of alpha-chymotrypsin activity on the surface of substrate-functionalized gold nanoparticles (2006), Chem. Commun. (Camb. ), 2006, 2905-2907.
[Castillo-Yanez 2006] Castillo-Yanez, F.J.; Pacheco-Aguilar, R.; Garcia-Carreno, F.L.; de los Angeles Navarrete-Del Toro, M.; Lopez, M.F. Purification and biochemical characterization of chymotrypsin from the viscera of Monterey sardine (Sardinops sagax caeruleus) (2006), Food Chem., 99, 252-259.
[Spink 2007b] Spink, E.; Cosgrove, S.; Rogers, L.; Hewage, C.; Malthouse, J.P. 13C and 1H NMR studies of ionizations and hydrogen bonding in chymotrypsin-glyoxal inhibitor complexes (2007), J. Biol. Chem., 282, 7852-7861.
[Miao 2008] Miao, Q.; Sun, Y.; Wei, T.; Zhao, X.; Zhao, K.; Yan, L.; Zhang, X.; Shu, H.; Yang, F. Chymotrypsin B cached in rat liver lysosomes and involved in apoptotic regulation through a mitochondrial pathway (2008), J. Biol. Chem., 283, 8218-8228.
[Banerjee 2008a] Banerjee, D.; Srivastava, S.K.; Pal, S.K. Spectroscopic studies on ligand-enzyme interactions: complexation of alpha-chymotrypsin with 4,6-diamidino-2-phenylindole (DAPI) (2008), J. Phys. Chem. B, 112, 1828-1833.
[Wysocka 2008] Wysocka, M.; Lesner, A.; Legowska, A.; Ja?kiewicz, A.; Miecznikowska, H.; Rolka, K. Designing of substrates and inhibitors of bovine alpha-chymotrypsin with synthetic phenylalanine analogues in position P(1) (2008), Protein Pept. Lett., 15, 260-264.
[Lopes 2009a] Lopes, A.R.; Sato, P.M.; Terra, W.R. Insect chymotrypsins: chloromethyl ketone inactivation and substrate specificity relative to possible coevolutional adaptation of insects and plants (2009), Arch. Insect Biochem. Physiol., 70, 188-203.
[Zelazko 2008] Zelazko, M.; Chrzanowska, J.; Polanowski, A. Pancreatic proteolytic enzymes of ostrich purified on immobilized protein inhibitors. Characterization of a new form of chymotrypsin (Chtr1) (2008), Comp. Biochem. Physiol. B, 151, 102-109.
[Telang 2009] Telang, M.A.; Giri, A.P.; Pyati, P.S.; Gupta, V.S.; Tegeder, M.; Franceschi, V.R. Winged bean chymotrypsin inhibitors retard growth of Helicoverpa armigera (2009), Gene, 431, 80-85.
[Linington 2008] Linington, R.G.; Edwards, D.J.; Shuman, C.F.; McPhail, K.L.; Matainaho, T.; Gerwick, W.H. Symplocamide A, a potent cytotoxin and chymotrypsin inhibitor from the marine Cyanobacterium Symploca sp (2008), J. Nat. Prod., 71, 22-27.
[Banerjee 2008b] Banerjee, D.; Pal, S.K. Conformational dynamics at the active site of alpha-chymotrypsin and enzymatic activity (2008), Langmuir, 24, 8163-8168.
[Ye 2009] Ye, X.; Bun Ng, T. A trypsin-chymotrypsin inhibitor with antiproliferative activity from small glossy black soybeans (2009), Planta Med., 75, 550-556.
[Lesner 2009] Lesner, A.; Wysocka, M.; Solek, M.; Legowska, A.; Rolka, K. Low-molecular-weight aldehyde inhibitors of cathepsin g (2009), Protein Pept. Lett., 16, 408-410.
[Deppe 2010] Deppe, M.; Risopatron, J.; Sanchez, R. Trypsin and chymotrypsin are involved in the progesterone-induced acrosome reaction in canine spermatozoa (2010), Reprod. Domest. Anim., 45, 453-457.
[Bruni 2009] Bruni, N.; Di Maro, A.; Costantini, S.; Chambery, A.; Facchiano, A.M.; Ficca, A.G.; Parente, A.; Poerio, E. Redesigning the reactive site loop of the wheat subtilisin/chymotrypsin inhibitor (WSCI) by site-directed mutagenesis. A protein-protein interaction study by affinity chromatography and molecular modeling (2009), Biochimie, 91, 1112-1122.
[Nakamura 2009] Nakamura, H.; Watanabe, M.; Ban, H.S.; Nabeyama, W.; Asai, A. Synthesis and biological evaluation of boron peptide analogues of Belactosin C as proteasome inhibitors (2009), Bioorg. Med. Chem. Lett., 19, 3220-3224.
[Dutta 2009] Dutta, S.; Basak, A.; Dasgupta, S. Design and synthesis of enediyne-peptide conjugates and their inhibiting activity against chymotrypsin (2009), Bioorg. Med. Chem., 17, 3900-3908.
[Roy 2009] Roy, S.; Dutta, S.K. Genomic and cDNA cloning, expression, purification, and characterization of chymotrypsin-trypsin inhibitor from winged bean seeds (2009), Biosci. Biotechnol. Biochem., 73, 2671-2676.
[Castillo-Yanez 2009] Castillo-Yanez, F.; Pacheco-Aguilar, R.; Lugo-Sanchez, M.; Garcia-Sanchez, G.; Quintero-Reyes, I. Biochemical characterization of an isoform of chymotrypsin from the viscera of Monterey sardine (Sardinops sagax caerulea), and comparison with bovine chymotrypsin (2009), Food Chem., 112, 634-639.
[Yang 2009] Yang, F.; Su, W.; Lu, B.; Wu, T.; Sun, L.; Hara, K.; Cao, M. Purification and characterization of chymotrypsins from the hepatopancreas of crucian carp (Carassius auratus) (2009), Food Chem., 116, 860-866.
[Abbasi 2009] Abbasi, M.A.; Lodhi, M.A.; Ahmad, V.U.; Choudhary, M.I. Kinetics studies on the lignan class of natural compounds that inhibits alpha-chymotrypsin (2009), J. Asian Nat. Prod. Res., 11, 933-939.
[Pietrusewicz 2009] Pietrusewicz, E.; Sienczyk, M.; Oleksyszyn, J. Novel diphenyl esters of peptidyl alpha-aminoalkylphosphonates as inhibitors of chymotrypsin and subtilisin (2009), J. Enzyme Inhib. Med. Chem., 24, 1229-1236.
[Gesner-Apter 2009] Gesner-Apter, S.; Carmeli, S. Protease inhibitors from a water bloom of the cyanobacterium Microcystis aeruginosa (2009), J. Nat. Prod., 72, 1429-1436.
[Lopes 2009b] Lopes, J.L.; Valadares, N.F.; Moraes, D.I.; Rosa, J.C.; Araujo, H.S.; Beltramini, L.M. Physico-chemical and antifungal properties of protease inhibitors from Acacia plumosa (2009), Phytochemistry, 70, 871-879.
[Villalba-Villalba 2013] Villalba-Villalba, A.G.; Ramirez-Suarez, J.C.; Pacheco-Aguilar, R.; Valenzuela-Soto, E.M.; Lugo-Sanchez, M.E.; Figueroa-Soto, C.G. Purification and characterization of chymotrypsin from viscera of vermiculated sailfin catfish, Pterygoplichthys disjunctivus, Weber, 1991 (2013), Fish Physiol. Biochem., 39, 121-130.
[Balti 2012] Balti, R.; Bougherra, F.; Bougatef, A.; Hayet, B.; Nedjar-Arroume, N.; Dhulster, P.; Guillochon, D.; Nasri, M. Chymotrypsin from the hepatopancreas of cuttlefish (Sepia officinalis) with high activity in the hydrolysis of long chain peptide substrates: Purification and biochemical characterisation (2012), Food Chem., 130, 475-484.
[Navarrete-del-Toro 2015] Navarrete-del-Toro, M.A.; Garcia-Carreno, F.L.; Hernandez-Cortes, P.; Molnar, T.; Graf, L. Biochemical characterisation of chymotrypsin from the midgut gland of yellowleg shrimp, Penaeus californiensis (2015), Food Chem., 173, 147-155.
[Hicks 1998] Hicks, P.; Rinker, K.; Baker, J.; Kelly, R. Homomultimeric protease in the hyperthermophilic bacterium Thermotoga maritima has structural and amino acid sequence homology to bacteriocins in mesophilic bacteria (1998), FEBS Lett., 440, 393-398 .
[Marasini 2017] Marasini, B.P.; Rahim, F.; Perveen, S.; Karim, A.; Mohammed Khan, K.; Atta-Ur-Rahman, K.; Choudhary, M.I. Synthesis, structure-activity relationships studies of benzoxazinone derivatives as alpha-chymotrypsin inhibitors (2017), Bioorg. Chem., 70, 210-221 .
[Marquez-Rios 2016] Marquez-Rios, E.; Cota-Arriola, O.; Villalba-Villalba, A.G.; Ezquerra-Brauer, J.M.; Ocano-Higuera, V.M.; Lopez-Corona, B.E.; Torres-Arreola, W. Chymotrypsin isolation from jumbo squid (Dosidicus gigas) hepatopancreas Partial characterization and effect on muscle collagen (2016), Food Sci. Biotechnol., 25, 1011-1016 .
[Bibo-Verdugo 2015] Bibo-Verdugo, B.; Rojo-Arreola, L.; Navarrete-del-Toro, M.A.; Garcia-Carreno, F. A chymotrypsin from the digestive tract of California Spiny Lobster, Panulirus interruptus purification and biochemical characterization (2015), Mar. Biotechnol., 17, 416-427 .